MNXR130005: alcohol dehydrogenase

Reaction: NADH + H(+) + pentan-2-one = (2R)-pentan-2-ol + NAD(+)
Mass and charge balanced.
Compounds:
- NADH (MNXM10; chebi:57945), C21H27N7O14P2, charge -2, SMILES NC(=O)C1=CN([C@@H]2O[C@H](COP(=O)([O-])OP(=O)([O-])OC[C@H]3O[C@@H](N4C=NC5=C4N=CN=C5N)[C@H](O)[C@@H]3O)[C@@H](O)[C@H]2O)C=CC1
- H(+) (MNXM1; mnx:PROTON), H, charge 1, SMILES [H+]
- pentan-2-one (MNXM4768; chebi:16472), C5H10O, charge 0, SMILES CCCC(C)=O
- (2R)-pentan-2-ol (MNXM116967; metacycM:CPD-19083), C5H12O, charge 0, SMILES CCC[C@@H](C)O
- NAD(+) (MNXM8; chebi:57540), C21H26N7O14P2, charge -1, SMILES NC(=O)C1=CC=C[N+]([C@@H]2O[C@H](COP(=O)([O-])OP(=O)([O-])OC[C@H]3O[C@@H](N4C=NC5=C4N=CN=C5N)[C@H](O)[C@@H]3O)[C@@H](O)[C@H]2O)=C1
EC numbers: 1.1.1.1 (alcohol dehydrogenase)

The same reaction in each source database:
- SABIO-RK 10749: NAD+ + R-(-)-2-Pentanol = NADH + H+ + 2-Pentanone
- SABIO-RK 8157: NAD+ + 2-Pentanol = NADH + H+ + 2-Pentanone
